A compound

[Properties]
  Formula: C21H27NO3S2. HCl
  Exact mass: 441.1199
  Mol weight: 442.0349

This compound is Mazaticol hydrochloride.
KEGG compound C12948
Also called: KAO 264

[Cross-references]
  CAS: 32891-29-5
  PubChem: 583337
  ChEBI: 31802
  NIKKAJI: J371.969C
